Decrease, dihydrotestosterone (DHT) levels
Key event 1613, AOP-Wiki

Level of organisation: Tissue
Component: process hormone biosynthetic process (GO:0042446), object 17beta-Hydroxy-2-oxa-5alpha-androstan-3-one (CHEBI:79436), action decreased
Upstream events: Decrease, circulating testosterone levels; Inhibition, 5α-reductase; Decreased, steroidogenic protein expression
Downstream events: Decrease, androgen receptor activation; Reduction, Plasma 17beta-estradiol concentrations; Impaired, urethral tube closure
Taxa (evidence): mammals (high)
Life stages: All life stages (moderate)
Sex: Mixed (high)

Part of:
- Inhibition of 17α-hydrolase/C 10,20-lyase (Cyp17A1) activity leads to birth reproductive defects (cryptorchidism) in male (mammals) (AOP 288, as key event)
- Inhibition of 5α-reductase leading to decreased population growth rate via impaired fecundity in female fish (AOP 289, as key event)
- 5α-reductase inhibition leading to short anogenital distance (AGD) in male (mammalian) offspring (AOP 305, as key event)
- Decreased, Chicken Ovalbumin Upstream Promoter Transcription Factor II (COUP-TFII) leads to Hypospadias, increased (AOP 527, as key event)
- 5α-reductase inhibition leading to hypospadias in male (mammalian) offspring (AOP 571, as key event)
- 5α-reductase inhibition leading to increased nipple retention (NR) in male (rodent) offspring (AOP 576, as key event)

How it works:
Dihydrotestosterone (DHT) is an endogenous steroid hormone and a potent androgen. The level of DHT in tissue or blood is dependent on several factors, such as the synthesis, uptake/release, metabolism, and elimination from the system, which again can be dependent on biological compartment and developmental stage.
DHT is primarily synthesized from testosterone (T) via the irreversible enzymatic reaction facilitated by 5α-Reductases (5α-REDs) (Swerdloff et al., 2017). Different isoforms of this enzyme are differentially expressed in specific tissues (e.g. prostate, skin, liver, and hair follicles) at different developmental stages, and depending on disease status (Azzouni et al., 2012; Uhlén et al., 2015), which ultimately affects the local production of DHT.
An alternative (“backdoor”) pathway , exists for DHT formation that is independent of T and androstenedione as precursors. While first discovered in marsupials, the physiological importance of this pathway has now also been established in other mammals including humans (Renfree and Shaw, 2023). This pathway relies on the conversion of progesterone (P) or 17-OH-P to androsterone and then androstanediol through several enzymatic reactions and finally, the conversion of androstanediol into DHT probably by HSD17B6 (Miller & Auchus, 2019; Naamneh Elzenaty et al., 2022). The “backdoor” synthesis pathway is a result of an interplay between placenta, adrenal gland, and liver during fetal life (Miller & Auchus, 2019).
The conversion of T to DHT by 5α-RED in peripheral tissue is mainly responsible for the circulating levels of DHT, though some tissues express enzymes needed for further metabolism of DHT consequently leading to little release and contribution to circulating levels (Swerdloff et al.).
The initial conversion of DHT into inactive steroids is primarily through 3α-hydroxysteroid dehydrogenase (3α-HSD) and 3β-HSD in liver, intestine, skin, and androgen-sensitive tissues. The subsequent conjugation is mainly mediated by uridine 5´-diphospho (UDP)-glucuronyltransferase 2 (UGT2) leading to biliary and urinary elimination from the system. Conjugation also occurs locally to control levels of highly potent androgens (Swerdloff et al., 2017).
Disruption of any of the aforementioned processes may lead to decreased DHT levels, either systemically or at tissue level.

How it is measured or detected:
Several methods exist for DHT identification and quantification, such as conventional immunoassay methods (ELISA or RIA) and advanced analytical methods such as liquid chromatography tandem mass spectrometry (LC-MS/MS). The methods can have differences in detection and quantification limits, which should be considered depending on the DHT levels in the sample of interest. Further, the origin of the sample (e.g. cell culture, tissue, or blood) will have implications for the sample preparation.
Conventional immunoassays have limitations in that they can overestimate the levels of DHT compared to levels determined by gas chromatography mass spectrometry and liquid chromatography tandem mass spectrometry (Hsing et al., 2007; Shiraishi et al., 2008). This overestimation may be explained by lack of specificity of the DHT antibody used in the RIA and cross-reactivity with T in samples (Swerdloff et al., 2017).
Test guideline no. 456 (OECD 2023) uses a cell line, NCI-H295, capable of producing DHT at low levels. The test guideline is not validated for this hormone. Measurement of DHT levels in these cells require low detection and quantification limits. Any effect on DHT can be a result of many upstream molecular events that are specific for the NCI-H295 cells, and which may differ in other models for steroidogenesis.

Taxonomic applicability:
This KE is applicable to both sexes, across developmental stages and adulthood, in many different tissues and across mammals.
In both humans and rodents, DHT is important for the in utero differentiation and growth of the prostate and male external genitalia (Azzouni et al., 2012; Gerald & Raj, 2022). Besides its critical role in development, DHT also induces growth of facial and body hair during puberty in humans (Azzouni et al., 2012).
In mammals, the role of DHT in females is less established (Swerdloff et al., 2017), however studies suggest that androgens are important in e.g. bone metabolism and growth, as well as female reproduction from follicle development to parturition (Hammes & Levin, 2019).
It is, however, acknowledged that this KE most likely has a much broader domain of applicability extending to non-mammalian vertebrates. AOP developers are encouraged to add additional relevant knowledge to expand on the applicability to also include other vertebrates.

References:
Azzouni, F., Godoy, A., Li, Y., & Mohler, J. (2012). The 5 alpha-reductase isozyme family: A review of basic biology and their role in human diseases. In Advances in Urology. https://doi.org/10.1155/2012/530121
Gerald, T., & Raj, G. (2022). Testosterone and the Androgen Receptor. In Urologic Clinics of North America (Vol. 49, Issue 4, pp. 603–614). W.B. Saunders. https://doi.org/10.1016/j.ucl.2022.07.004
Hammes, S. R., & Levin, E. R. (2019). Impact of estrogens in males and androgens in females. In Journal of Clinical Investigation (Vol. 129, Issue 5, pp. 1818–1826). American Society for Clinical Investigation. https://doi.org/10.1172/JCI125755
Hsing, A. W., Stanczyk, F. Z., Bélanger, A., Schroeder, P., Chang, L., Falk, R. T., & Fears, T. R. (2007). Reproducibility of serum sex steroid assays in men by RIA and mass spectrometry. Cancer Epidemiology Biomarkers and Prevention, 16(5), 1004–1008. https://doi.org/10.1158/1055-9965.EPI-06-0792
Miller, W. L., & Auchus, R. J. (2019). The “backdoor pathway” of androgen synthesis in human male sexual development. PLoS Biology, 17(4). https://doi.org/10.1371/journal.pbio.3000198
Naamneh Elzenaty, R., du Toit, T., & Flück, C. E. (2022). Basics of androgen synthesis and action. In Best Practice and Research: Clinical Endocrinology and Metabolism (Vol. 36, Issue 4). Bailliere Tindall Ltd. https://doi.org/10.1016/j.beem.2022.101665
OECD (2023), Test No. 456: H295R Steroidogenesis Assay, OECD Guidelines for the Testing of Chemicals, Section 4, OECD Publishing, Paris, https://doi.org/10.1787/9789264122642-en.
Renfree, M. B., and Shaw, G. (2023). The alternate pathway of androgen metabolism and window of sensitivity. J. Endocrinol., JOE-22-0296. doi:10.1530/JOE-22-0296.
Shiraishi, S., Lee, P. W. N., Leung, A., Goh, V. H. H., Swerdloff, R. S., & Wang, C. (2008). Simultaneous measurement of serum testosterone and dihydrotestosterone by liquid chromatography-tandem mass spectrometry. Clinical Chemistry, 54(11), 1855–1863. https://doi.org/10.1373/clinchem.2008.103846
Swerdloff, R. S., Dudley, R. E., Page, S. T., Wang, C., & Salameh, W. A. (2017). Dihydrotestosterone: Biochemistry, physiology, and clinical implications of elevated blood levels. In Endocrine Reviews (Vol. 38, Issue 3, pp. 220–254). Endocrine Society. https://doi.org/10.1210/er.2016-1067
Uhlén, M., Fagerberg, L., Hallström, B. M., Lindskog, C., Oksvold, P., Mardinoglu, A., Sivertsson, Å., Kampf, C., Sjöstedt, E., Asplund, A., Olsson, I. M., Edlund, K., Lundberg, E., Navani, S., Szigyarto, C. A. K., Odeberg, J., Djureinovic, D., Takanen, J. O., Hober, S., … Pontén, F. (2015). Tissue-based map of the human proteome. Science, 347(6220). https://doi.org/10.1126/science.1260419